MNXR156761: EX g3p

Reaction: glyceraldehyde 3-phosphate (MNXM1372044) [side 1] = glyceraldehyde 3-phosphate (MNXM1372044) [side 2]
Mass and charge balanced. Transport between compartments.
Compounds:
- glyceraldehyde 3-phosphate (MNXM1372044; chebi:17138), C3H7O6P, charge 0, SMILES O=CC(O)COP(=O)(O)O

The same reaction in each source database:
- BiGG EX_g3p_e (EX g3p): Glyceraldehyde 3-phosphate [model boundary] = Glyceraldehyde 3-phosphate [extracellular]
